MNXR137315: 3-ketoacyl-CoA thiolase, peroxisomal

Reaction: 3-keto-decanoyl-CoA + CoA = octanoyl-CoA + acetyl-CoA
Not balanced or not checked.
Compounds:
- 3-keto-decanoyl-CoA (MNXM10048; seedM:cpd16788)
- CoA (MNXM727276; chebi:57287), C21H32N7O16P3S, charge -4, SMILES CC(C)(COP(=O)([O-])OP(=O)([O-])OC[C@H]1O[C@@H](N2C=NC3=C2N=CN=C3N)[C@H](O)[C@@H]1OP(=O)([O-])[O-])[C@@H](O)C(=O)NCCC(=O)NCCS
- octanoyl-CoA (MNXM1093479; chebi:57386), C29H46N7O17P3S, charge -4, SMILES CCCCCCCC(=O)SCCNC(=O)CCNC(=O)[C@H](O)C(C)(C)COP(=O)([O-])OP(=O)([O-])OC[C@H]1O[C@@H](N2C=NC3=C2N=CN=C3N)[C@H](O)[C@@H]1OP(=O)([O-])[O-]
- acetyl-CoA (MNXM1104266; chebi:57288), C23H34N7O17P3S, charge -4, SMILES CC(=O)SCCNC(=O)CCNC(=O)[C@H](O)C(C)(C)COP(=O)([O-])OP(=O)([O-])OC[C@H]1O[C@@H](N2C=NC3=C2N=CN=C3N)[C@H](O)[C@@H]1OP(=O)([O-])[O-]

The same reaction in each source database:
- ModelSEED rxn13054 (3-ketoacyl-CoA thiolase, peroxisomal; 3-ketoacyl-CoA thiolase; POT1_5): CoA + 3-keto-decanoyl-CoA = Acetyl-CoA + Octanoyl-CoA
